Deoxyglucose
Cavia porcellus, Comparative Toxicogenomics Database, MeSH D003847

Effects on cell and tissue processes:
- Deoxyglucose results in decreased glycolytic process, in Aorta (PMID 8442533)
- [Deoxyglucose results in decreased glycolytic process] which results in increased vasodilation, in Aorta (PMID 8442533)
- Tolbutamide inhibits the reaction [[Deoxyglucose results in decreased glycolytic process] which results in increased vasodilation], in Aorta (PMID 8442533)
